One subsystem of Dikicioglu2018 - Genome-scale metabolic model of Saccharomyces cerevisiae including comprehensive iron metabolism network (BioModels MODEL1709260000), a genome-scale metabolic model of Saccharomyces cerevisiae S288C: 5 reactions and 4 genes.
The model assigns no subsystems; reactions are grouped by the KEGG pathway of their KEGG reaction, so a group may be only a fragment of its pathway.

1. inositol-1,4,5-triphosphate 6-kinase, nucleus
   1D-myo-inositol 1,4,5-trisphosphate + ATP + H+ -> 1D-myo-inositol 1,4,5,6-tetrakisphosphate + ADP  (nucleus)
   Genes: ARG82
   Evidence: PMID 11956213

2. inositol-1,4,5,6- tetrakisphosphate 3-kinase, nucleus
   1D-myo-inositol 1,4,5,6-tetrakisphosphate + ATP + H+ -> ADP + myo-inositol 1,3,4,5,6-pentakisphosphate  (nucleus)
   Genes: ARG82
   Evidence: PMID 11956213

3. inositol-1,3,4,5,6-pentakisphosphate 2-kinase
   ATP + H+ + myo-inositol 1,3,4,5,6-pentakisphosphate -> ADP + myo-inositol hexakisphosphate  (nucleus)
   Genes: IPK1
   Evidence: PMID 10960485

4. inositol-1,4,5-trisphosphate 3-kinase, nucleus
   1D-myo-inositol 1,4,5-trisphosphate + ATP + H+ -> 1D-myo-inositol 1,3,4,5-tetrakisphosphate + ADP  (nucleus)
   Genes: ARG82
   Evidence: PMID 11956213

5. myo-inositol 1-phosphatase
   1D-myo-inositol 1-phosphate + H2O -> myo-inositol + phosphate  (cytoplasm)
   Genes: INM2 or INM1
   Evidence: PMID 10844654

Genes: IPK1, ARG82, INM2, INM1

Subsystem: Inositol phosphate metabolism